Curated chemical-gene interactions, Comparative Toxicogenomics Database
Organism: Mus musculus

Effects on cell and tissue processes:
- the compound results in decreased smoothened signaling pathway, in 3T3 Cells (PMID 31652400)

Compound: tenidap (MeSH C062866)
